Complex: Ragulator-Rag complex
Species: Homo sapiens
Database: CORUM
Description: Ragulator has nucleotide exchange activity toward RagA and RagB and interacts with the Rag heterodimers in an amino acid- and v-ATPase-dependent fashion.
Synonyms: Ragulator-Rag complex, expanded
Functions: lysosomal membrane; cellular response to amino acid stimulus; positive regulation of TORC1 signaling
Disease: Mutations in LAMTOR2 (p14) causes a pronounced growth defect in humans. (PMID:17195838)
Cell line: HEK-293T cells
Purification: anti tag coimmunoprecipitation
Reference: PMID 22980980

Subunits (7):
- LAMTOR1 (late endosomal/lysosomal adaptor, MAPK and MTOR activator 1): Ragulator complex protein LAMTOR1
- LAMTOR2 (late endosomal/lysosomal adaptor, MAPK and MTOR activator 2): Ragulator complex protein LAMTOR2
- LAMTOR3 (late endosomal/lysosomal adaptor, MAPK and MTOR activator 3): Ragulator complex protein LAMTOR3
- LAMTOR4 (late endosomal/lysosomal adaptor, MAPK and MTOR activator 4): Ragulator complex protein LAMTOR4
- LAMTOR5 (late endosomal/lysosomal adaptor, MAPK and MTOR activator 5): Ragulator complex protein LAMTOR5
- RRAGA (Ras related GTP binding A): Ras-related GTP-binding protein A
- RRAGC (Ras related GTP binding C): Ras-related GTP-binding protein C
